Transcription factor: Glis3 (GLIS family zinc finger 3)
Species: Mus musculus
Database: TRRUST v2
Content: regulatory links found by sentence-based text mining and checked by hand

Activated targets (1):
- Neurog3 (neurogenin 3): PMID 21786021
